MNXR181031: cytidine diphosphoglyceride-inositol phosphatidyltransferase

Reaction: CMP (MNXM1103302) + H(+) (MNXM1) + dipalmitoyl-L-1-phosphatidyl-inositol (MNXM51135) = myo-inositol (MNXM1105941) + 1,2-dihexadecanoyl-sn-glycero-3-CDP (MNXM1363966)
Mass and charge balanced.
Compounds:
- CMP (MNXM1103302; chebi:60377), C9H12N3O8P, charge -2, SMILES NC1=NC(=O)N([C@@H]2O[C@H](COP(=O)([O-])[O-])[C@@H](O)[C@H]2O)C=C1
- H(+) (MNXM1; mnx:PROTON), H, charge 1, SMILES [H+]
- dipalmitoyl-L-1-phosphatidyl-inositol (MNXM51135; metacycM:CPD66-45), C41H78O13P, charge -1, SMILES CCCCCCCCCCCCCCCC(=O)OC[C@@H](COP(=O)([O-])O[C@@H]1[C@H](O)[C@H](O)[C@@H](O)[C@H](O)[C@H]1O)OC(=O)CCCCCCCCCCCCCCC
- myo-inositol (MNXM1105941; chebi:17268), C6H12O6, charge 0, SMILES O[C@H]1[C@H](O)[C@@H](O)[C@H](O)[C@@H](O)[C@H]1O
- 1,2-dihexadecanoyl-sn-glycero-3-CDP (MNXM1363966; chebi:77190), C44H79N3O15P2, charge -2, SMILES CCCCCCCCCCCCCCCC(=O)OC[C@H](COP(=O)([O-])OP(=O)([O-])OC[C@H]1O[C@@H](N2C=CC(N)=NC2=O)[C@H](O)[C@@H]1O)OC(=O)CCCCCCCCCCCCCCC
EC numbers: 2.7.8.11 (CDP-diacylglycerol--inositol 3-phosphatidyltransferase)

The same reaction in each source database:
- ModelSEED rxn35671 (cytidine diphosphoglyceride-inositol phosphatidyltransferase; 2.7.8.11-RXN.c.metaexp.CPD-12815_CPD66-45; CDP-DG:inositol transferase; CDP-diacylglycerol-inositol 3-phosphatidyltransferase; CDP-diacylglycerol-inositol phosphatidyltransferase; CDP-diacylglycerol:myo-inositol 3-phosphatidyltransferase; CDP-diacylglycerol:myo-inositol-3-phosphatidyltransferase; CDP-diglyceride-inositol phosphatidyltransferase; CDP-diglyceride-inositol transferase; CDP-diglyceride:inositol transferase; cytidine 5'-diphospho-1,2-diacyl-sn-glycerol:myo-inositol 3-phosphatidyltransferase; cytidine diphosphodiglyceride-inositol phosphatidyltransferase; cytidine diphosphoglyceride-inositol transferase; phosphatidylinositol synthase): L-Inositol + CDP-1,2-dipalmitoylglycerol = CMP + H+ + dipalmitoyl-L-1-phosphatidyl-inositol
- ModelSEED rxn35672 (cytidine diphosphoglyceride-inositol phosphatidyltransferase; 2.7.8.11-RXN.g.metaexp.CPD-12815_CPD66-45; CDP-DG:inositol transferase; CDP-diacylglycerol-inositol 3-phosphatidyltransferase; CDP-diacylglycerol-inositol phosphatidyltransferase; CDP-diacylglycerol:myo-inositol 3-phosphatidyltransferase; CDP-diacylglycerol:myo-inositol-3-phosphatidyltransferase; CDP-diglyceride-inositol phosphatidyltransferase; CDP-diglyceride-inositol transferase; CDP-diglyceride:inositol transferase; cytidine 5'-diphospho-1,2-diacyl-sn-glycerol:myo-inositol 3-phosphatidyltransferase; cytidine diphosphodiglyceride-inositol phosphatidyltransferase; cytidine diphosphoglyceride-inositol transferase; phosphatidylinositol synthase): L-Inositol + CDP-1,2-dipalmitoylglycerol = CMP + H+ + dipalmitoyl-L-1-phosphatidyl-inositol
- ModelSEED rxn35673 (cytidine diphosphoglyceride-inositol phosphatidyltransferase; 2.7.8.11-RXN.r.metaexp.CPD-12815_CPD66-45; CDP-DG:inositol transferase; CDP-diacylglycerol-inositol 3-phosphatidyltransferase; CDP-diacylglycerol-inositol phosphatidyltransferase; CDP-diacylglycerol:myo-inositol 3-phosphatidyltransferase; CDP-diacylglycerol:myo-inositol-3-phosphatidyltransferase; CDP-diglyceride-inositol phosphatidyltransferase; CDP-diglyceride-inositol transferase; CDP-diglyceride:inositol transferase; cytidine 5'-diphospho-1,2-diacyl-sn-glycerol:myo-inositol 3-phosphatidyltransferase; cytidine diphosphodiglyceride-inositol phosphatidyltransferase; cytidine diphosphoglyceride-inositol transferase; phosphatidylinositol synthase): L-Inositol + CDP-1,2-dipalmitoylglycerol = CMP + H+ + dipalmitoyl-L-1-phosphatidyl-inositol
